Pathway figure: The PLAF@P/T-PD nanoassembly with a core-satellite structure formed through electrostatic interactions between a negatively charged polymersome core and multiple positively charged satellite polyplexes
Paper: Smart polymeric nanoparticles for targeted delivery and microenvironment-responsive therapy in pancreatic cancer. Narayani Prasad Kar, et al. Smart Mater Med. 2025 Dec;6(3). PMC13001651, F8
Text mining of the figure suggests these Mus musculus genes: us, Nps, Tef, Pd

Caption: Schematic illustration of the PLAF@P/T-PD nanoassembly with a core-satellite structure formed through electrostatic interactions between a negatively charged polymersome core and multiple positively charged satellite polyplexes. At the tumor site, the system undergoes sequential responses: acidic pH and elevated ROS levels trigger core expansion and charge reversal, leading to satellite dissociation. Subsequent ultrasound stimulation induces a liquid-to-gas phase transition of encapsulated perfluoropentane (PFP), enhancing tumor penetration via sonoporation and promoting the delivery of Taxol and PD. This process activates the cGAS-STING pathway and releases DAMPs, stimulating dendritic cell maturation and enhancing T cell priming for a robust antitumor immune response [103]. Copyright 2025, ACS Nano
